Relations of Homo sapiens NCKAP5 in Comparative Toxicogenomics Database, through Pathway Commons
Pathway Commons computed the links between genes from records about chemicals. Many just mean that two genes share a chemical or a treatment in the cited papers.

NCKAP5 has its expression controlled by PPARA [PMID 19710929].
NCKAP5 is affected by 2,3,7,8-tetrachlorodibenzodioxine [PMID 20106945, 33387578]; 2-palmitoylglycerol [PMID 37199045]; Aflatoxin B2 alpha [PMID 30157460]; CGP 52608 [PMID 28238834]; Delta(9)-tetrahydrocannabinol [PMID 29691375]; N-Nitrosopyrrolidine [PMID 32234424]; O-methyleugenol [PMID 32234424]; aflatoxin B1 [PMID 20106945, 30157460]; aristolochic acid A [PMID 33212167]; benzo[a]pyrene [PMID 27901495, 30157460, 32234424]; benzo[a]pyrene diol epoxide I [PMID 20382639]; benzo[e]pyrene [PMID 30157460]; bisphenol A [PMID 31601247]; calcitriol [PMID 16002434]; doxorubicin [PMID 29803840]; folic acid [PMID 21867686, 25629700]; fulvestrant [PMID 31601247]; methapyrilene [PMID 30157460]; nickel atom [PMID 25583101]; paracetamol [PMID 29067470, 33387578]; permethrin [PMID 37047231]; pirinixic acid [PMID 19710929]; silicon dioxide [PMID 25895662]; sunitinib [PMID 31533062]; trichostatin A [PMID 26705709].
NCKAP5 is affected by valproic acid [PMID 23179753, 24383497, 25192806, 29154799]; zoledronic acid [PMID 24714768].
NCKAP5 is in a complex with RORA.